Caption: Light signaling pathway controlling plastid transcription. GLKs, HY5 and unknown regulators stimulate the expression of chloroplast proteins encoded by nuclear genes such as PhANGs, RPOTp, and RPOTmp (encoding NEP), SIGs and PAPs (encoding PEP components) in response to light exposure. NEP transcribes the rpo genes of the PEP core proteins. The PEP core is associated with PAPs, which include PAP5 and PAP8, two dual-localized components implicated in PHY-mediated PIF1 and PIF3 degradation in the nucleus. PEP activity is regulated by other proteins such as PRIN2 in a redox-dependent way. The PEP complex transcribes the photosynthesis-associated plastid-encoded genes (PhAPGs). Their products aid in the establishment of photosynthesis when combined with the proteins encoded by PhANGs.
Paper: Retrograde and anterograde signaling in the crosstalk between chloroplast and nucleus. Masood Jan, et al. Front Plant Sci. 2022;13:980237. PMC9478734, F3
Pathway figure: Retrograde and anterograde signaling in the crosstalk between chloroplast and nucleus
